nebramycin 5' synthase
Rhea reaction RHEA:42100

Enzyme classification: EC 6.1.2.2, nebramycin 5' synthase
Equation: kanamycin A + carbamoyl phosphate + ATP + H2O = 6''-O-carbamoylkanamycin A + AMP + phosphate + diphosphate + H(+)
Left side:
- kanamycin A [kanamycin A(4+)]: CHEBI:58214; formula C18H40N4O11, charge 4; SMILES [NH3+]C[C@H]1O[C@H](O[C@H]2[C@H](O)[C@@H](O[C@H]3O[C@H](CO)[C@@H](O)[C@H]([NH3+])[C@H]3O)[C@H]([NH3+])C[C@@H]2[NH3+])[C@H](O)[C@@H](O)[C@@H]1O
- carbamoyl phosphate [carbamoyl phosphate(2−)]: CHEBI:58228; formula CH2NO5P, charge -2; SMILES NC(=O)OP(=O)([O-])[O-]
- ATP [ATP(4−)]: CHEBI:30616; formula C10H12N5O13P3, charge -4; SMILES Nc1ncnc2c1ncn2[C@@H]1O[C@H](COP(=O)([O-])OP(=O)([O-])OP(=O)([O-])[O-])[C@@H](O)[C@H]1O
- H2O [water]: CHEBI:15377; formula H2O, charge 0; SMILES O
Right side:
- 6''-O-carbamoylkanamycin A [6''-O-carbamoylkanamycin A(4+)]: CHEBI:73675; formula C19H41N5O12, charge 4; SMILES NC(=O)OC[C@H]1O[C@H](O[C@@H]2[C@@H](O)[C@H](O[C@H]3O[C@H](C[NH3+])[C@@H](O)[C@H](O)[C@H]3O)[C@@H]([NH3+])C[C@H]2[NH3+])[C@H](O)[C@@H]([NH3+])[C@@H]1O
- AMP [adenosine 5'-monophosphate(2−)]: CHEBI:456215; formula C10H12N5O7P, charge -2; SMILES Nc1ncnc2c1ncn2[C@@H]1O[C@H](COP(=O)([O-])[O-])[C@@H](O)[C@H]1O
- phosphate [hydrogenphosphate]: CHEBI:43474; formula HO4P, charge -2; SMILES O=P([O-])([O-])O
- diphosphate [diphosphate(3−)]: CHEBI:33019; formula HO7P2, charge -3; SMILES O=P([O-])([O-])OP(=O)([O-])O
- H(+) [hydron]: CHEBI:15378; formula H, charge 1; SMILES [H+]
Reaction SMILES (left to right): [NH3+]C[C@H]1O[C@H](O[C@H]2[C@H](O)[C@@H](O[C@H]3O[C@H](CO)[C@@H](O)[C@H]([NH3+])[C@H]3O)[C@H]([NH3+])C[C@@H]2[NH3+])[C@H](O)[C@@H](O)[C@@H]1O.NC(=O)OP(=O)([O-])[O-].NC1=NC=NC2=C1N=CN2[C@@H]1O[C@H](COP(=O)([O-])OP(=O)([O-])OP(=O)([O-])[O-])[C@@H](O)[C@H]1O.[H]O[H]>>NC(=O)OC[C@H]1O[C@H](O[C@@H]2[C@@H](O)[C@H](O[C@H]3O[C@H](C[NH3+])[C@@H](O)[C@H](O)[C@H]3O)[C@@H]([NH3+])C[C@H]2[NH3+])[C@H](O)[C@@H]([NH3+])[C@@H]1O.NC1=NC=NC2=C1N=CN2[C@@H]1O[C@H](COP(=O)([O-])[O-])[C@@H](O)[C@H]1O.O=P([O-])([O-])O.O=P([O-])([O-])OP(=O)([O-])O.[H+]
Status: approved, chemically balanced.
Cross-references: MetaCyc RXN-15285; KEGG R10767
Comment: Multi-step reaction: RHEA:36375 and RHEA:36387

Enzymes curated in Swiss-Prot (1 proteins, 1 organisms):
- Streptoalloteichus tenebrarius (strain ATCC 17920 / DSM 40477 / JCM 4838 / CBS 697.72 / NBRC 16177 / NCIMB 11028 / NRRL B-12390 / A12253. 1 / ISP 5477) (Streptomyces tenebrarius): tobZ, nebramycin 5' synthase (Q70IY1; physiological direction left-to-right; experimental; PMID:22383337)

Literature: PMID:22383337
